MIR4319 (Homo sapiens): relations recorded in Comparative Toxicogenomics Database

MIR4319 is affected by bisphenol A [PMID 31601247].